Organism: Homo sapiens

Subunits
Histone acetyltransferase p300 (EP300, UniProt Q09472), EC 2.3.1.48. Functions as histone acetyltransferase and regulates transcription via chromatin remodeling. Acetylates all four core histones in nucleosomes. Histone acetylation gives an epigenetic tag for transcriptional activation. Mediates cAMP-gene regulation by binding specifically to phosphorylated CREB protein. Also functions as acetyltransferase for nonhistone targets. Acetylates 'Lys-131' of ALX1 and acts as its coactivator in the presence of CREBBP. Acetylates SIRT2 and is proposed to indirectly increase the transcriptional activity of TP53 through acetylation and subsequent attenuation of SIRT2 deacetylase function. Acetylates HDAC1 leading to its inactivation and modulation of transcription. Acts as a TFAP2A-mediated transcriptional coactivator in presence of CITED2. Plays a role as a coactivator of NEUROD1-dependent transcription of the secretin and p21 genes and controls terminal differentiation of cells in the intestinal epithelium. Promotes cardiac myocyte enlargement. Can also mediate transcriptional repression. Binds to and may be involved in the transforming capacity of the adenovirus E1A protein. In case of HIV-1 infection, it is recruited by the viral protein Tat. Regulates Tat's transactivating activity and may help inducing chromatin remodeling of proviral genes. Acetylates FOXO1 and enhances its transcriptional activity.
E3 ubiquitin-protein ligase Mdm2 (MDM2, UniProt Q00987), EC 2.3.2.27. E3 ubiquitin-protein ligase that mediates ubiquitination of p53/TP53, leading to its degradation by the proteasome. Inhibits p53/TP53- and p73/TP73-mediated cell cycle arrest and apoptosis by binding its transcriptional activation domain. Also acts as a ubiquitin ligase E3 toward itself and ARRB1. Permits the nuclear export of p53/TP53. Promotes proteasome-dependent ubiquitin-independent degradation of retinoblastoma RB1 protein. Inhibits DAXX-mediated apoptosis by inducing its ubiquitination and degradation. Component of the TRIM28/KAP1-MDM2-p53/TP53 complex involved in stabilizing p53/TP53. Also component of the TRIM28/KAP1-ERBB4-MDM2 complex which links growth factor and DNA damage response pathways. Mediates ubiquitination and subsequent proteasome degradation of DYRK2 in nucleus. Ubiquitinates IGF1R and SNAI1 and promotes them to proteasomal degradation (PubMed:12821780, PubMed:15053880, PubMed:15195100, PubMed:15632057, PubMed:16337594, PubMed:17290220, PubMed:19098711, PubMed:19219073, PubMed:19837670, PubMed:19965871, PubMed:20173098, PubMed:20385133, PubMed:20858735, PubMed:22128911). Ubiquitinates DCX, leading to DCX degradation and reduction of the dendritic spine density of olfactory bulb granule cells (By similarity). Ubiquitinates DLG4, leading to proteasomal degradation of DLG4 which is required for AMPA receptor endocytosis (By similarity).
Cellular tumor antigen p53 (TP53, UniProt P04637). Acts as a tumor suppressor in many tumor types; induces growth arrest or apoptosis depending on the physiological circumstances and cell type. Involved in cell cycle regulation as a trans-activator that acts to negatively regulate cell division by controlling a set of genes required for this process. One of the activated genes is an inhibitor of cyclin-dependent kinases. Apoptosis induction seems to be mediated either by stimulation of BAX and FAS antigen expression, or by repression of Bcl-2 expression. In cooperation with mitochondrial PPIF is involved in activating oxidative stress-induced necrosis; the function is largely independent of transcription. Induces the transcription of long intergenic non-coding RNA p21 (lincRNA-p21) and lincRNA-Mkln1. LincRNA-p21 participates in TP53-dependent transcriptional repression leading to apoptosis and seem to have to effect on cell-cycle regulation. Implicated in Notch signaling cross-over. Prevents CDK7 kinase activity when associated to CAK complex in response to DNA damage, thus stopping cell cycle progression. Isoform 2 enhances the transactivation activity of isoform 1 from some but not all TP53-inducible promoters. Isoform 4 suppresses transactivation activity and impairs growth suppression mediated by isoform 1. Isoform 7 inhibits isoform 1-mediated apoptosis. Regulates the circadian clock by repressing CLOCK-ARNTL/BMAL1-mediated transcriptional activation of PER2 (PubMed:24051492).

Enzyme or complex: p300-MDM2-p53 protein complex